2-Dehydropantoate
KEGG compound C00966

Properties
  Formula: C6H10O4
  Exact mass: 146.0579
  Mol weight: 146.14

Reactions
  2-Dehydropantoate <=> 3-Methyl-2-oxobutanoic acid + Formaldehyde (R01216, EC 2.1.2.11, 4.1.2.12)
  5,10-Methylenetetrahydrofolate + 3-Methyl-2-oxobutanoic acid + H2O <=> Tetrahydrofolate + 2-Dehydropantoate (R01226, EC 2.1.2.11)
  (R)-Pantoate + NADP+ <=> 2-Dehydropantoate + NADPH + H+ (R02472, EC 1.1.1.169)

Pathways
  Pantothenate and CoA biosynthesis (map00770)
  Metabolic pathways (map01100)
  Biosynthesis of secondary metabolites (map01110)
  Biosynthesis of cofactors (map01240)

Modules
  Pantothenate biosynthesis, valine/L-aspartate => pantothenate (M00119)
  Pantothenate biosynthesis, 2-oxoisovalerate/spermine => pantothenate (M00913)
  Coenzyme A biosynthesis, archaea, 2-oxoisovalerate => 4-phosphopantoate => CoA (M00914)

Cross-references
  PubChem: 4217
  KNApSAcK: C00007477
  PDB-CCD: KPL[PDBj]
  NIKKAJI: J934.784D
